Pathway figure: RNA-Seq Analysis of Sulfur-Deprived Chlamydomonas Cells Reveals Aspects of Acclimation Critical for Cell Survival.
Paper: RNA-Seq Analysis of Sulfur-Deprived Chlamydomonas Cells Reveals Aspects of Acclimation Critical for Cell Survival. David González-Ballester, et al. Plant Cell. 2010 Jun;22(6):2058-2084. PMC2910963, F5
Possible Homo sapiens genes, matched automatically to the figure's text: SRRT, PMAIP1, ADAMTS8, GSX1, GSX2, USE1, ACSM3, ADAMTS1, SH2B2, HMGB1

Caption: Pathways for S Acquisition and Assimilation.Genes encoding the proteins of these pathways are labeled with colors, indicating the fold change (log2) of their transcript levels under S deprivation relative to nutrient-replete conditions for wild-type cells based on RNA-seq data (color code is given in the figure). The proteins encoded by each of the genes represented in the pathway diagram are given in . Dashed lines represent multiple metabolic steps. Asterisks represent genes that showed altered expression in snrk2.1 mutant relative to wild-type cells upon S deprivation. APS, adenosine 5′-phosphosulfate; PAPS, adenosine 3′-phosphate 5′-phosphosulfate; S2−, sulfide; OAS, O-acetyl-serine; OPH, O-phosphohomoserine; SAH, S-adenosyl-homocysteine; S-a.a, sulfur-containing amino acids.
